Organisms with evidence: Arabidopsis thaliana, Staphylococcus aureus, Homo sapiens, Escherichia coli str. K-12 substr. MG1655
Source: MetaCyc

Reaction steps:
1. a CDP-diacylglycerol + sn-glycerol 3-phosphate => CMP + 1-(3-sn-phosphatidyl)-sn-glycerol 3-phosphate + H+ (EC 2.7.8.5)
   enzyme: phosphatidylglycerolphosphate synthase, gene not recorded; cofactors: Mn2+; activated by Triton X-100
   enzyme: CDP-diacylglycerol glycerol-3-phosphate 3-phosphatidyltransferase [Arabidopsis thaliana], encoded by PGPS1 (At2g39290); cofactors: Mn2+; activated by Triton X-100; inhibited by Ca2+
   enzyme: CDP-diacylglycerol--glycerol-3-phosphate 3-phosphatidyltransferase [Staphylococcus aureus], encoded by pgsA (Q2FZ11)
   enzyme: CDP-diacylglycerol--glycerol-3-phosphate 3-phosphatidyltransferase [Homo sapiens], encoded by PGS1 (Q32NB8)
   enzyme: phosphatidylglycerolphosphate synthase [Arabidopsis thaliana], encoded by PGPS2 (At3g55030); cofactors: Mn2+; activated by Triton X-100; inhibited by Ca2+
   enzyme: CDP-diacylglycerol—glycerol-3-phosphate 3-phosphatidyltransferase [Escherichia coli], encoded by pgsA (b1912); cofactors: Mg2+; inhibited by Ca2+, a CDP-diacylglycerol, a CDP-diacylglycerol (uncompetitive), L-glyceraldehyde 3-phosphate (competitive), sn-glycerol 3-phosphate; located in inner membrane (sensu Gram-negative Bacteria)
2. 1-(3-sn-phosphatidyl)-sn-glycerol 3-phosphate + H2O => an L-1-phosphatidyl-sn-glycerol + phosphate (EC 3.1.3.27)
   enzyme: phosphatidylglycerophosphatase [Staphylococcus aureus], encoded by pgpB (Q2FYL6)
   enzyme: phosphatidylglycerophosphatase [Escherichia coli], encoded by pgpB (b1278); located in inner membrane (sensu Gram-negative Bacteria), outer membrane (sensu Gram-negative Bacteria)
   enzyme: phosphatidylglycerolphosphate phosphatase, gene not recorded; cofactors: Mg2+; inhibited by Mn2+, Triton X-100
   enzyme: phosphatidylglycerophosphatase [Escherichia coli], encoded by pgpC (b2560); cofactors: Mg2+; inhibited by phosphate, Hg2+, sodium fluoride; located in inner membrane (sensu Gram-negative Bacteria)
   enzyme: phosphatidylglycerophosphatase [Escherichia coli], encoded by pgpA (b0418); cofactors: Mg2+; located in inner membrane (sensu Gram-negative Bacteria)
3. an L-1-phosphatidylethanolamine + an L-1-phosphatidyl-sn-glycerol => a cardiolipin + ethanolamine (EC 2.7.8.41)
   enzyme: cardiolipin synthase [Escherichia coli], encoded by clsC (b1046); located in membrane

Genes (8): PGPS1, pgsA, PGS1, PGPS2, pgpB, pgpC, pgpA, clsC

Pathway name: cardiolipin biosynthesis III

Identifier: PWY0-1545
Pathway class: Cardiolipin Biosynthesis
Part of: superpathway of phospholipid biosynthesis I (bacteria); superpathway of cardiolipin biosynthesis (bacteria)
Linked pathways: an L-1-phosphatidylethanolamine -> phosphatidylserine and phosphatidylethanolamine biosynthesis I; a CDP-diacylglycerol -> CDP-diacylglycerol biosynthesis I
Expected taxonomic range: Bacteria
Key reactions: cardiolipin synthase
